Minar2 mouse PMID:35727972
Organism: Mus musculus
Type: Gene Ontology causal activity model
Gene products: Minar2

Activities:
1. activity of Minar2 [mutant phenotype: PMID 35727972]
   occurs in: cochlear outer hair cell [PMID 35727972]
   is causally upstream of or within homeostasis of number of cells within a tissue [mutant phenotype: PMID 35727972]
2. activity of Minar2 [mutant phenotype: PMID 35727972]
   occurs in: stereocilium [PMID 35727972]
   is causally upstream of or within sensory perception of sound [mutant phenotype: PMID 35727972]
3. activity of Minar2 [mutant phenotype: PMID 35727972]
   occurs in: inner ear [PMID 35727972]
   is causally upstream of or within apoptotic process [mutant phenotype: PMID 35727972]
4. activity of Minar2 [direct assay: PMID 35727972]
   occurs in: inner ear [PMID 35727972]